Pathway figure: Olfactory specificity regulates lipid metabolism through neuroendocrine signaling in Caenorhabditis elegans
Paper: Olfactory specificity regulates lipid metabolism through neuroendocrine signaling in Caenorhabditis elegans. Ayse Sena Mutlu, et al. Nat Commun. 2020;11:1450. PMC7081233, F7
Possible Caenorhabditis elegans genes, matched automatically to the figure's text: flp-1, npr-4, sgk-1, daf-16

Caption: Between two asymmetric AWC olfactory neurons, only AWCON regulates peripheral lipid metabolism. In response to specific environmental odors, this olfactory neuron signals through a specific downstream neural circuit and neuroendocrine signaling pathway (conserved components in mammals are indicated) to directly control lipid homeostasis in peripheral metabolic tissues. DCV, dense core vesicles.
